Equation: (2E,6E)-farnesyl diphosphate = (S)-beta-bisabolene + diphosphate
Left side:
- (2E,6E)-farnesyl diphosphate [2-trans,6-trans-farnesyl diphosphate(3−)]: CHEBI:175763; formula C15H25O7P2, charge -3; SMILES CC(C)=CCC/C(C)=C/CC/C(C)=C/COP(=O)([O-])OP(=O)([O-])[O-]
Right side:
- (S)-beta-bisabolene [(S)-β-bisabolene]: CHEBI:49263; formula C15H24, charge 0; SMILES C=C(CCC=C(C)C)[C@@H]1CC=C(C)CC1
- diphosphate [diphosphate(3−)]: CHEBI:33019; formula HO7P2, charge -3; SMILES O=P([O-])([O-])OP(=O)([O-])O
Reaction SMILES (left to right): CC(C)=CCC/C(C)=C/CC/C(C)=C/COP(=O)([O-])OP(=O)([O-])[O-]>>[H][C@@]1(C(=C)CCC=C(C)C)CC=C(C)CC1.O=P([O-])([O-])OP(=O)([O-])O
Status: approved, chemically balanced.
Specific form of: (2E,6E)-farnesyl diphosphate = beta-bisabolene + diphosphate (RHEA:68528)

Enzymes curated in Swiss-Prot (8 proteins, 4 organisms):
- Arabidopsis thaliana (Mouse-ear cress): BS (Q4KSH9; physiological direction left-to-right; experimental; PMID:15918888)
- Hedychium coronarium (White butterfly ginger-lily): TPS8 (U5PZT6; physiological direction left-to-right; experimental; PMID:25056927)
- Zea mays (Maize): TPS11 (Q1EG72; physiological direction left-to-right; experimental; PMID:18524777); TPS10 (Q2NM15; physiological direction left-to-right; experimental; PMID:16418295, PMID:19646721); TPS6 (Q5GJ60; physiological direction left-to-right; experimental; PMID:18524777); TPS5A (Q6JD70; physiological direction left-to-right; experimental; PMID:15075399, PMID:21607717, PMID:25940560); TPS4 (Q6JD73; physiological direction left-to-right; experimental; PMID:15075399, PMID:25940560)
- Zingiber officinale (Ginger) (Amomum zingiber): TPS1 (D2YZP9; experimental; PMID:20229191)

Literature: PMID:18524777

Enzyme classification: EC 4.2.3.55, (S)-beta-bisabolene synthase
Cross-references: MetaCyc RXN-8429; KEGG R09623
Rhea entry RHEA:28266.
